# HrcA regulon

Organism: Nocardia farcinica IFM 10152
Source: RegPrecise 3
Regulator type: Transcription factor
Regulation mode: repressor
Size: 5 genes in 4 operons
Method: comparative genomics reconstruction; positions are relative to the first gene's start codon

Regulated operons:
Operon groL2
  Sites: CTTGCACTCGCCACCCCCGAGTGCTAG at -201 (score 6.3); TTGGCACTCTCGACCTGTGAGTGCCAG at -166 (score 7)
  groL2 (nfa52750): Heat shock protein 60 family chaperone GroEL
Operon COG2331
  Site: TTGGCACTGTCGGCGGTAGAGTGCTAG at -52 (score 6.7)
  COG2331 (nfa49550): conserved hypothetical protein
Operon hsp18
  Site: TTAGCACTCTACCCCGAAGAGTGCTAA at -85 (score 6.7)
  hsp18 (nfa8400): Small heat shock protein 18
Operon groS-groL
  Site: CTGGCACTCTCGTGTATAGAGTGCTAG at -223 (score 6.6)
  groS (nfa8860): Heat shock protein 60 family co-chaperone GroES
  groL (nfa8870): Heat shock protein 60 family chaperone GroEL

Biological process: Heat shock response
Effector: Heat shock
Regulator family: HrcA
Regulator locus tag: nfa14250
Regulog: HrcA - Nocardiaceae
